Pathway figure: Roles of defective mitophagy in AD with a vicious cycle between them
Paper: Culprit or Bystander: Defective Mitophagy in Alzheimer’s Disease. Chenglong Xie, et al. Front Cell Dev Biol. 2019;7:391. PMC6978796, F3
Possible Homo sapiens genes, matched automatically to the figure's text: PARP1, CDK5, CD38, USP15, USP30, USP35, OPTN

Caption: Roles of defective mitophagy in AD with a vicious cycle between them. In normal condition, different mitophagy pathways are activated to efficiently eliminate damaged or superfluous mitochondria. E.g., the PINK1-Parkin pathway is a well-characterized mitochondrial recycling pathway. PINK1 is stabilized on the OMM of a damaged mitochondrion, promoting Parkin recruitment. Parkin ubiquitinates several outer membrane components. Poly-Ub chains are subsequently phosphorylated by PINK1 for the autophagic machinery. Adaptor proteins (e.g., p62, OPTN, NDP52, ULK1, and TBK1) recognize phosphorylated poly-Ub chains on mitochondrial proteins and initiate autophagosome formation through binding with LC3. Furthermore, the PINK1–Parkin pathway modulates mitochondrial dynamics and motility by targeting MFN and Miro for proteasomal degradation. However, aging, genetic, and non-genetic factors cause impairment of the NAD+-mitophagy axis, which exacerbates disease defining pathologies of AD, including higher Aβ, pTau, and inflammation. These disease pathologies can further cause the damage of mitochondria and the inhibition of mitophagy, thus, generating a vicious cycle.
